Regulated operon: leuS
Species: Bacillus subtilis 168
Database: DBTBS 4.1

Genes
Genes Synonyms Direction Genome position Function COG ID
leuS
- 3102629..3105043 COG0495J

Operon evidence: Genome analysis
Reference: Vander Horn PB & Zahler SA (1992), Grundy FJ & Henkin TM (1993), Lapidus A, et al. (1997), Genbank AF008220
Comments: Based on homology, transcriptional readthrough is expected to occur at the stem-loop upstream of leuS if uncharged leucine tRNA binds to the T-box motif in the nascent mRNA transcript. The tRNA anticodon binds to the CUC codon in the sequence GAACUCACC in the leuS leader mRNA.

Promoters

Binding factor Regulation Location Absolute position Binding seq.(cis-element) Experimental evidence
TrnS-Leu2 Positive ND 3105180..3105197 AACGAGGGTGGTACCGCG Vander Horn PB & Zahler SA (1992): HM

Terminator

Terminator sequence Absolute position Position from stop codon Free energy [kcal/mol] Downstream of
GAAAGTCTCTCGTCCCTTTTTGGGATGAGGGAGTTTTTTTTAGTTTGG
     >>>>>>>>>>>     <<<<<<<<<<<
3105141..3105167
-2538..-2512
-21.3
leuS
AAAAATCCCCTTTGCCAAAAGGGGATTTTTTTTCATCAGT
     >>>>>>>>    <<<<<<<<
3102597..3102616
13..32
-14.2
leuS
